D-galactose 6-phosphate degradation in Staphylococcus aureus (strain JH1)

Class: Carbohydrate metabolism

Sub-pathway: D-tagatose 6-phosphate from D-galactose 6-phosphate
Step 1 of 1: Galactose-6-phosphate isomerase subunit LacA, gene lacA (SaurJH1_2265), UniProt A6U3S5, EC 5.3.1.26
  aldehydo-D-galactose 6-phosphate = keto-D-tagatose 6-phosphate [RHEA:13033]
  Evidence for the pathway: by sequence model
Step 1 of 1: Galactose-6-phosphate isomerase subunit LacB, gene lacB (SaurJH1_2264), UniProt A6U3S4, EC 5.3.1.26
  aldehydo-D-galactose 6-phosphate = keto-D-tagatose 6-phosphate [RHEA:13033]
  Evidence for the pathway: by sequence model
